EC 1.2.1.9: glyceraldehyde-3-phosphate dehydrogenase (NADP+) (BRENDA) (part 1 of 4)
Synonyms: apo-GAPDH, apo-glyceraldehyde-3-phosphate dehydrogenase, dehydrogenase, glyceraldehyde phosphate (nicotinamide adenine dinucleotide phosphate), E268A-GAPN, GAP dehydrogenase, GAPDH, GAPDH (A4), GAPDHN, GAPN, glyceraldehyde 3-phosphate dehydrogenase, glyceraldehyde 3-phosphate dehydrogenase (NADP), glyceraldehyde 3-phosphate:NADP+ reductase, non-phosphorylating, glyceraldehyde phosphate dehydrogenase (NADP), glyceraldehyde-3-phosphate dehydrogenase, glyceraldehyde-3-phosphate dehydrogenase (NADP+), Glyceraldehyde-3-phosphate dehydrogenase [NADP+], glyceraldehyde-3-phosphate:NADP reductase, NADP+-dependent GAPDH, NADP+-dependent glyceraldehyde 3-phosphate dehydrogenase, NADP+-GAPDH, NADP-dependent glyceraldehyde-3-phosphate dehydrogenase, NADP-dependent nonphosphorylating glyceraldehyde-3-phosphate dehydrogenase, NADP-glyceraldehyde phosphate dehydrogenase, NADP-glyceraldehyde-3-phosphate dehydrogenase, NADPH-dependent GAPDH, NADPH-glyceraldehyde-3-phosphate dehydrogenase, non phosphorylating glyceraldehyde-3-phosphate dehydrogenase, non-phosphorylating GAP dehydrogenase, Non-phosphorylating glyceraldehyde 3-phosphate dehydrogenase, non-phosphorylating glyceraldehyde-3-phosphate dehydrogenase, non-phosphorylating glyceraldehyde-3-phosphate dehydrogenase GAPN, non-phosphorylating NADP+-dependent Ga3PDHase, non-phosphorylating NADP+-dependent glyceraldehyde-3-phosphate dehydrogenase, non-phosphorylating NADP-dependent glyceraldehyde-3-phosphate dehydrogenase, nonphosphorylating glyceraldehyde-3-phosphate dehydrogenase, nonphosphorylating NADP-dependent glyceraldehyde-3-phosphate dehydrogenase, NP-Ga3PDHase, NP-GAPDH, OsALDH11, SSO3194, St-GAPN, STK_24770, triose phosphate dehydrogenase, Triosephosphate dehydrogenase
BRENDA pathways: Entner Doudoroff pathway; glycolysis; photosynthesis
KEGG pathways: Biosynthesis of secondary metabolites; Carbon fixation in photosynthetic organisms; Glycolysis / Gluconeogenesis; Microbial metabolism in diverse environments; Pentose phosphate pathway
MetaCyc pathways: Bifidobacterium shunt; Calvin-Benson-Bassham cycle; Entner-Doudoroff pathway I; Entner-Doudoroff pathway III (semi-phosphorylative); arsenate detoxification V; formaldehyde assimilation III (dihydroxyacetone cycle); gluconeogenesis I; gluconeogenesis III; glycerol degradation to butanol; glycolysis I (from glucose 6-phosphate); glycolysis II (from fructose 6-phosphate); glycolysis III (from glucose); glycolysis IV; heterolactic fermentation; sucrose biosynthesis I (from photosynthesis); superpathway of glucose and xylose degradation

Protein in Sulfurisphaera tokodaii: gapN (Q96XP0) [Ito 2014, Ito 2012]
Natural substrates and products in Sulfurisphaera tokodaii: D-glyceraldehyde 3-phosphate + NAD+ + H2O -> 3-phospho-D-glycerate + NADH + H+ (NAD+ is a poor co-substrate) [Ito 2012]; D-glyceraldehyde 3-phosphate + NADP+ + H2O => 3-phospho-D-glycerate + NADPH + H+ [Ito 2012]; D-glyceraldehyde 3-phosphate + NADP+ + H2O => 3-phospho-D-glycerate + NADPH + 2 H+ [Ito 2012]
Substrates and products in Sulfurisphaera tokodaii: D-glyceraldehyde 3-phosphate + NADP+ + H2O -> 3-phospho-D-glycerate + NADPH + 2 H+ [Ito 2014]; D-glyceraldehyde 3-phosphate + NAD+ + H2O => 3-phospho-D-glycerate + NADH + 2 H+ (the enzyme prefers NADP+ to NAD+. NAD+ is a poor cosubstrate. The NAD+-dependent reaction of St-GAPN shows no saturation up to 20 mM) [Ito 2012]; D-glyceraldehyde 3-phosphate + NADP+ + H2O => 3-phospho-D-glycerate + NADPH + 2 H+ (the enzyme prefers NADP+ to NAD+. NAD+ is a poor cosubstrate. The NAD+-dependent reaction of St-GAPN shows no saturation up to 20 mM. K-type allosterism in which the positive cooperativity is abolished with concomitant activation by D-glucose 1-phosphate) [Ito 2012]
Cofactors in Sulfurisphaera tokodaii: NAD+ (poor cofactor) [Ito 2012]; NADP+ (the enzyme prefers NADP+ to NAD+. NAD+ is a poor co-substrate) [Ito 2012]; NADP+ (preferred cofactor) [Ito 2012]
Activators (+) in Sulfurisphaera tokodaii: D-glucose 1-phosphate (activates. Activation follows an increase in affinity for glyceraldehyde-3-phosphate rather than an increase in maximum velocity) [Ito 2014]; D-fructose 6-phosphate (a slight increase in enzyme activity is observed in the presence of D-fructose 6-phosphate and coenzyme A (1.1fold)) [Ito 2012]; D-glucose 1-phosphate (activity increases by 1.4fold with increasing D-glucose 1-phosphate concentration from 0 to 0.1 mM. The enzyme shows K-type allosterism in which the positive cooperativity is abolished with concomitant activation by glucose 1-phosphate) [Ito 2012]; D-glucose 1-phosphate (D-glucose 1-phosphate does not influence the affinity for DL-glyceraldehyde-3-phosphate; but increases the turnover severalfold) [Ito 2012]; ATP, ADP, AMP, D-glucose 6-phosphate and galactose 1-phosphate exhibit no effect on enzyme activity [Ito 2012]
Inhibitors (-) in Sulfurisphaera tokodaii: no effect: ADP, AMP, D-glucose 6-phosphate and D-galactose 1-phosphate [Ito 2012]
KM in Sulfurisphaera tokodaii: 0.022 mM for NADP+ (pH 8.0, 60°C, mutant enzyme A198S/S199I) [Ito 2012]; 0.0222 mM for NADP+ (mutant enzyme A198S/S199I, in the absence of D-glucose 1-phosphate, in 50 mM EPPS/NaOH (pH 8.0), at 60°C) [Ito 2012]; 0.023 mM for NADP+ (pH 8.0, 60°C, wild-type enzyme) [Ito 2012]; 0.0231 mM for NADP+ (wild type enzyme, in the absence of D-glucose 1-phosphate, in 50 mM EPPS/NaOH (pH 8.0), at 60°C) [Ito 2012]; 0.026 mM for NADP+ (pH 8.0, 60°C, mutant enzyme S199I) [Ito 2012]; 0.0263 mM for NADP+ (mutant enzyme, in the absence of D-glucose 1-phosphate, in 50 mM EPPS/NaOH (pH 8.0), at 60°C) [Ito 2012]; 0.0901 mM for NADP+ (wild type enzyme, in the presence of 0.01 mM D-glucose 1-phosphate, in 50 mM EPPS/NaOH (pH 8.0), at 60°C) [Ito 2012]; 0.0979 mM for NADP+ (mutant enzyme A198S/S199I, in the presence of 0.01 mM D-glucose 1-phosphate, in 50 mM EPPS/NaOH (pH 8.0), at 60°C) [Ito 2012]; 0.187 mM for NADP+ (mutant enzyme, in the presence of 0.01 mM D-glucose 1-phosphate, in 50 mM EPPS/NaOH (pH 8.0), at 60°C) [Ito 2012]; 17.2 mM for NAD+ (pH 8.0, 60°C, mutant enzyme A198S/S199I) [Ito 2012]; 17.2 mM for NAD+ (mutant enzyme A198S/S199I, in the absence of D-glucose 1-phosphate, in 50 mM EPPS/NaOH (pH 8.0), at 60°C) [Ito 2012]; 18.9 mM for NAD+ (wild type enzyme, in the presence of 0.01 mM D-glucose 1-phosphate, in 50 mM EPPS/NaOH (pH 8.0), at 60°C) [Ito 2012]; 19.4 mM for NAD+ (mutant enzyme, in the presence of 0.01 mM D-glucose 1-phosphate, in 50 mM EPPS/NaOH (pH 8.0), at 60°C) [Ito 2012]; 25.8 mM for NAD+ (pH 8.0, 60°C, mutant enzyme S199I) [Ito 2012]; 25.8 mM for NAD+ (mutant enzyme, in the absence of D-glucose 1-phosphate, in 50 mM EPPS/NaOH (pH 8.0), at 60°C) [Ito 2012]; 26.4 mM for NAD+ (pH 8.0, 60°C, wild-type enzyme) [Ito 2012]; 26.4 mM for NAD+ (wild type enzyme, in the absence of D-glucose 1-phosphate, in 50 mM EPPS/NaOH (pH 8.0), at 60°C) [Ito 2012]; 29.3 mM for NAD+ (mutant enzyme A198S/S199I, in the presence of 0.01 mM D-glucose 1-phosphate, in 50 mM EPPS/NaOH (pH 8.0), at 60°C) [Ito 2012]
kcat in Sulfurisphaera tokodaii: 1.13 s-1 for D-glyceraldehyde 3-phosphate (pH 8.0, 60°C, mutant enzyme Y139R) [Ito 2014]; 117 s-1 for D-glyceraldehyde 3-phosphate (pH 8.0, 60°C, mutant enzyme R136K) [Ito 2014]; 161 s-1 for D-glyceraldehyde 3-phosphate (pH 8.0, 60°C, mutant enzyme E141D) [Ito 2014]; 257 s-1 for D-glyceraldehyde 3-phosphate (pH 8.0, 60°C, mutant enzyme L138T) [Ito 2014]; 297 s-1 for D-glyceraldehyde 3-phosphate (pH 8.0, 60°C, mutant enzyme K137E) [Ito 2014]; 341 s-1 for D-glyceraldehyde 3-phosphate (pH 8.0, 60°C, wild-type enzyme) [Ito 2014]
kcat/KM in Sulfurisphaera tokodaii: 0.378 mM-1 s-1 for NAD+ (pH 8.0, 60°C, wild-type enzyme) [Ito 2012]; 0.378 mM-1 s-1 for NAD+ (wild type enzyme, in the absence of D-glucose 1-phosphate, in 50 mM EPPS/NaOH (pH 8.0), at 60°C) [Ito 2012]; 0.434 mM-1 s-1 for NAD+ (pH 8.0, 60°C, mutant enzyme S199I) [Ito 2012]; 0.434 mM-1 s-1 for NAD+ (mutant enzyme, in the absence of D-glucose 1-phosphate, in 50 mM EPPS/NaOH (pH 8.0), at 60°C) [Ito 2012]; 0.637 mM-1 s-1 for NAD+ (wild type enzyme, in the presence of 0.01 mM D-glucose 1-phosphate, in 50 mM EPPS/NaOH (pH 8.0), at 60°C) [Ito 2012]; 0.639 mM-1 s-1 for NAD+ (mutant enzyme, in the presence of 0.01 mM D-glucose 1-phosphate, in 50 mM EPPS/NaOH (pH 8.0), at 60°C) [Ito 2012]; 1 mM-1 s-1 for NAD+ (pH 8.0, 60°C, mutant enzyme A198S/S199I) [Ito 2012]; 1 mM-1 s-1 for NAD+ (mutant enzyme A198S/S199I, in the absence of D-glucose 1-phosphate, in 50 mM EPPS/NaOH (pH 8.0), at 60°C) [Ito 2012]; 1.63 mM-1 s-1 for NAD+ (mutant enzyme A198S/S199I, in the presence of 0.01 mM D-glucose 1-phosphate, in 50 mM EPPS/NaOH (pH 8.0), at 60°C) [Ito 2012]; 48.1 mM-1 s-1 for NADP+ (pH 8.0, 60°C, mutant enzyme S199I) [Ito 2012]; 48.1 mM-1 s-1 for NADP+ (mutant enzyme, in the absence of D-glucose 1-phosphate, in 50 mM EPPS/NaOH (pH 8.0), at 60°C) [Ito 2012]; 61.5 mM-1 s-1 for NADP+ (pH 8.0, 60°C, mutant enzyme A198S/S199I) [Ito 2012]; 61.5 mM-1 s-1 for NADP+ (mutant enzyme A198S/S199I, in the absence of D-glucose 1-phosphate, in 50 mM EPPS/NaOH (pH 8.0), at 60°C) [Ito 2012]; 71.4 mM-1 s-1 for NADP+ (mutant enzyme, in the presence of 0.01 mM D-glucose 1-phosphate, in 50 mM EPPS/NaOH (pH 8.0), at 60°C) [Ito 2012]; 96.6 mM-1 s-1 for NADP+ (pH 8.0, 60°C, wild-type enzyme) [Ito 2012]; 96.6 mM-1 s-1 for NADP+ (wild type enzyme, in the absence of D-glucose 1-phosphate, in 50 mM EPPS/NaOH (pH 8.0), at 60°C) [Ito 2012]; 188 mM-1 s-1 for NADP+ (mutant enzyme A198S/S199I, in the presence of 0.01 mM D-glucose 1-phosphate, in 50 mM EPPS/NaOH (pH 8.0), at 60°C) [Ito 2012]; 203 mM-1 s-1 for NADP+ (wild type enzyme, in the presence of 0.01 mM D-glucose 1-phosphate, in 50 mM EPPS/NaOH (pH 8.0), at 60°C) [Ito 2012]
Expression in Sulfurisphaera tokodaii: ATP, ADP, AMP, D-glucose 6-phosphate and galactose 1-phosphate exhibit no effect on enzyme activity [Ito 2012]; up-regulated (a slight increase in enzyme activity is observed in the presence of D-fructose 6-phosphate and coenzyme A (1.1fold)) [Ito 2012]
Variants in Sulfurisphaera tokodaii: E141D (kcat for D-glyceraldehyde 3-phosphate is 2.1fold lower than wild-type value) [Ito 2014]; K137E (kcat for D-glyceraldehyde 3-phosphate is 1.1fold lower than wild-type value) [Ito 2014]; L138T (kcat for D-glyceraldehyde 3-phosphate is 1.3fold lower than wild-type value) [Ito 2014]; in non-phosphorylating glyceraldehyde-3-phosphate dehydrogenase from Sulfolobus tokodaii, D-glucose 1-phosphate-induced activation follows an increase in affinity for glyceraldehyde-3-phosphate rather than an increase in maximum velocity, whereas in the enzyme from Sulfolobus solfataricus, D-glucose 1-phosphate-induced activation follows an increase in maximum velocity rather than in affinity for glyceraldehyde-3-phosphate. To explore the molecular basis of this difference 14 mutants and 2 chimeras are generated. The analyses of chimeric enzymes generated from regions of the Sulfolobus tokodaii enzyme and the Sulfolobus solfataricus enzyme indicates that a 57-residue module located in the subunit interface is involved in their allosteric behavior [Ito 2014]; R136K (kcat for D-glyceraldehyde 3-phosphate is 2.8fold lower than wild-type value) [Ito 2014]; Y139R (kcat for D-glyceraldehyde 3-phosphate is 302fold lower than wild-type value. The mutant enzyme no longer displays a sigmoidal K-type-like allostery but instead has apparent V-type allostery similar to that of the Sulfolobus solfataricus enzyme, suggesting that the residue located in the center of the homotetramer critically contributes to the allosteric behavior) [Ito 2014]; A198S/S199I (the catalytic efficiency with NADP+ decreases while that with NAD+ increases by 2.5fold. Substitutions reduces the NADP/NAD preference ratio by more than 50%) [Ito 2012]; A198S/S199I (the mutant shows reduced catalytic efficiency with NADP+ and increased catalytic efficiency with NAD+ as compared to the wild type enzyme) [Ito 2012]; S199I (the catalytic efficiency (kcat/Km) with NADP+ decreases by 0.5fold while that with NAD+ remains unchanged. Substitution reduces the NADP/NAD preference ratio by more than 50%) [Ito 2012]; S199I (the mutant shows reduced catalytic efficiency with NADP+ and increased catalytic efficiency with NAD+ as compared to the wild type enzyme) [Ito 2012]
Subunits in Sulfurisphaera tokodaii: homotetramer (4 * 55000, SDS-PAGE) [Ito 2014]; homotetramer (4 * 56400, calculated from amino acid sequence) [Ito 2012]; homotetramer (4 * 56000, SDS-PAGE) [Ito 2012]; tetramer (4 * 56400, calculated from sequence) [Ito 2012]; tetramer (4 * 56000, SDS-PAGE) [Ito 2012]
Molecular weight in Sulfurisphaera tokodaii: 55000 Da (4 * 55000, SDS-PAGE) [Ito 2014]; 223000 Da (gel filtration) [Ito 2014]; 56000 Da (4 * 56000, SDS-PAGE) [Ito 2012]; 56400 Da (4 * 56400, calculated from amino acid sequence) [Ito 2012]; 56400 Da (4 * 56400, calculated from sequence) [Ito 2012]; 227000 Da (gel filtration) [Ito 2012]
pH optimum in Sulfurisphaera tokodaii: 8 (assay at) [Ito 2014, Ito 2012]; 7.5 (at 60°C) [Ito 2012]
Temperature optimum in Sulfurisphaera tokodaii: 60 °C (assay at) [Ito 2014, Ito 2012]; 85 °C [Ito 2012]
Cloning in Sulfurisphaera tokodaii: expression in Escherichia coli [Ito 2014, Ito 2012]; expressed in Escherichia coli C43 (DE3) cells [Ito 2012]
Purification in Sulfurisphaera tokodaii: HisTrap column chromatography and Superdex 200 gel filtration [Ito 2012]
Names used in Sulfurisphaera tokodaii: GAPN [Ito 2014, Ito 2012]; non-phosphorylating glyceraldehyde-3-phosphate dehydrogenase [Ito 2014]; STK_24770 (locus name) [Ito 2014, Ito 2012]; GAP dehydrogenase [Ito 2012]; non-phosphorylating GAP dehydrogenase [Ito 2012]; St-GAPN [Ito 2012]

Protein in Streptococcus mutans: studied in [Crow 1979, Marchal 2001, Arutyunov 2003, Marchal 2002, Rahuel-Clermont 2005, Arutyunov 2013]; gapN (Q59931) [DAmbrosio 2006, Centeno-Leija 2013]
Reaction and mechanism in Streptococcus mutans: D-glyceraldehyde 3-phosphate + NADP+ + H2O = 3-phospho-D-glycerate + NADPH + H+ (two-step mechanism and kinetics) [Marchal 2001]
Natural substrates and products in Streptococcus mutans: D-glyceraldehyde-3-phosphate + NADP+ => D-3-phosphoglycerate + NADPH [Crow 1979, Marchal 2001]; D-glyceraldehyde 3-phosphate + NADP+ + H2O -> 3-phospho-D-glycerate + NADPH + H+ [DAmbrosio 2006]; D-glyceraldehyde 3-phosphate + NADP+ + H2O <=> 3-phospho-D-glycerate + NADPH + 2 H+ [Centeno-Leija 2013]
Substrates and products in Streptococcus mutans: D-glyceraldehyde-3-phosphate + NADP+ => D-3-phosphoglycerate + NADPH (two-step mechanism) [Marchal 2001]; D-glyceraldehyde-3-phosphate + NADP+ -> D-3-phosphoglycerate + NADPH (rate-limiting step in wild-type enzyme and in mutant enzymes R124L, and Y170F is deacylation. Rate limiting step in mutant enzymes R301L and R459I is acylation) [Marchal 2002]; D-glyceraldehyde-3-phosphate + NADP+ -> D-3-phosphoglycerate + NADPH [Rahuel-Clermont 2005]; D-glyceraldehyde 3-phosphate + NADP+ + H2O <=> 3-phospho-D-glycerate + NADPH + 2 H+ [Centeno-Leija 2013]
Cofactors in Streptococcus mutans: NADP+ (absolutely specific for) [Crow 1979]; NADP+ [Marchal 2001, Marchal 2002, Rahuel-Clermont 2005, Centeno-Leija 2013]; NADPH [DAmbrosio 2006, Centeno-Leija 2013]; NADP+ (effect of NADP+ on the thermostability and the irreversible thermal denaturation of the nonphosphorylating glyceraldehyde-3-phosphate dehydrogenase from Streptococcus mutans. The enzyme-NADP+ binary complex shows a strongly decreased thermal stability, with a difference of about 20°C between the temperatures of the thermal transition peak maxima of the complex and the free protein. Single amino acid substitution, known to abolish the NADP+ binding, cancelled the calorimetric effect of the coenzyme) [Arutyunov 2013]
Metals and ions in Streptococcus mutans: K+ (stimulation) [Crow 1979]; Na+ (stimulation) [Crow 1979]; NH4+ (stimulation) [Crow 1979]
Inhibitors (-) in Streptococcus mutans: 3-phosphohydroxypyruvate [Crow 1979]; D-erythrose 4-phosphate [Crow 1979]; NADPH [Crow 1979]; sedoheptulose 7-phosphate [Crow 1979]; hydrazin (protonated and neutral form, compete with the attacking water molecule for the binding site E268, inhibition mechanism) [Marchal 2001]; hydroxylamine (protonated and neutral form, compete with the attacking water molecule for the binding site E268, inhibition mechanism) [Marchal 2001]; D-Glyceraldehyde-3-phosphate [Marchal 2002]
Ki in Streptococcus mutans: 4.7 mM for hydroxylamine (wild-type enzyme) [Marchal 2001]; 6.3 mM for hydrazin (wild-type enzyme) [Marchal 2001]; 57 mM for hydroxylamine (mutant E268Q) [Marchal 2001]; 95 mM for hydroxylamine (mutant E268A) [Marchal 2001]; 109 mM for hydrazin (mutant E268A) [Marchal 2001]; 254 mM for hydrazin (mutant E268Q) [Marchal 2001]; 0.54 mM for D-Glyceraldehyde-3-phosphate (pH 8.4, 25°C, wild-type enzyme) [Marchal 2002]; 1.9 mM for D-Glyceraldehyde-3-phosphate (pH 8.4, 25°C, mutant enzyme R459I) [Marchal 2002]
KM in Streptococcus mutans: 0.046 mM for D-Glyceraldehyde-3-phosphate (pH 8.5, 25°C, wild-type enzyme) [Marchal 2002]; 0.18 mM for D-Glyceraldehyde-3-phosphate (pH 8.5, 25°C, mutant enzyme Y170F) [Marchal 2002]; 9.2 mM for D-Glyceraldehyde-3-phosphate (pH 8.5, 25°C, mutant enzyme R459I) [Marchal 2002]
kcat in Streptococcus mutans: 0.06 s-1 for D-Glyceraldehyde-3-phosphate (pH 8.5, 25°C, mutant enzyme R301L) [Marchal 2002]; 0.28 s-1 for D-Glyceraldehyde-3-phosphate (pH 8.5, 25°C, mutant enzyme R459I) [Marchal 2002]; 2.8 s-1 for D-Glyceraldehyde-3-phosphate (pH 8.5, 25°C, mutant enzyme R124L) [Marchal 2002]; 60 s-1 for D-Glyceraldehyde-3-phosphate (pH 8.5, 25°C, wild-type enzyme) [Marchal 2002]; 103 s-1 for D-Glyceraldehyde-3-phosphate (pH 8.5, 25°C, mutant enzyme Y170F) [Marchal 2002]
Specific activity in Streptococcus mutans: 53 µmol/min/mg [Crow 1979]
Function in Streptococcus mutans: metabolism the EMP pathway can be controlled through the glyceraldehyde 3-phosphate node by NAD+-GAPDH activity, recombinant NADP+-GAPDH heterologous activity can also exert a similar response, which modulates the glucose uptake and also the acetic acid production rate [Centeno-Leija 2013]; malfunction (single amino acid substitution, known to abolish the NADP+ binding, cancelled the calorimetric effect of the coenzyme NADP+) [Arutyunov 2013]; physiological function (the enzyme is known to be crucial for the effective supply of the reducing equivalents in Streptococcus mutans and its ability to grow under aerobic conditions) [Arutyunov 2013]
Variants in Streptococcus mutans: E268A (attacking water molecule in the hydrolysis process is poorly activated, can be overcome by the nulceophiles hydrazin and hydroxylamine) [Marchal 2001]; E268Q (attacking water molecule in the hydrolysis process is poorly activated, can be overcome by the nulceophiles hydrazin and hydroxylamine) [Marchal 2001]; R124L (turnover number is 21fold lower than turnover-number of wild-type enzym) [Marchal 2002]; R301L (turnover number is 1000fold lower than turnover-number of wild-type enzyme. Rate limiting step is acylation, compared to deacylation in wild-type enzyme) [Marchal 2002]; R459I (turnover number is 214fold lower than turnover-number of wild-type enzyme. Rate limiting step is acylation, compared to deacylation in wild-type enzyme) [Marchal 2002]; Y170F (turnover number is 1.7fold higher than turnover-number of wild-type enzyme) [Marchal 2002]; C302A (compared to wild-type enzyme the amount of the thermolabile species is higher) [Rahuel-Clermont 2005]; E268A (compared to wild-type enzyme the amount of the thermolabile species is significantly lower) [Rahuel-Clermont 2005]; N169T (compared to wild-type enzyme the amount of the thermolabile species is significantly lower) [Rahuel-Clermont 2005]; R459I (compared to wild-type enzyme the amount of the thermolabile species is significantly lower) [Rahuel-Clermont 2005]; T195G (compared to wild-type enzyme the amount of the thermolabile species is similar) [Rahuel-Clermont 2005]; E268A (mutant shows reduced deacylation rate) [DAmbrosio 2006]; the gapA gene, UniProt ID P0A9B2, EC 1.2.1.12, from Escherichia coli strain MG1655 is replaced by the gene gapN from Streptococcus mutans. The specific NADP+-GAPDH activity of the strain MG1655DgapA::gapN is 4.6times lower relative to strain MG1655DELTAgapA::gapN/pTrcgapN and no NAD+-GAPDH activity is detected. The specific NADP+-GAPDH activity levels in the derivative strain reveal that growth rate and glucose uptake differences are attributable to gapN expression level. The NADH/NAD+ ratio in the strain MG1655DELTAgapA::gapN/pTrcgapN decreases by 25% as compared to wild-type strain. In contrast, the NADPH/NADP+ ratio increases 2times indicating that the alteration in the turnover of NAD(P)H via glyceraldehyde 3-phosphate oxidation affects the redox levels of the strain MG1655DELTAgapA::gapN/pTrcgapN, which increases 2.8times the NADPH/NADH ratio Streptococcus mutans [Centeno-Leija 2013]
Subunits in Streptococcus mutans: homotetramer [DAmbrosio 2006]; tetramer [Arutyunov 2013]
Molecular weight in Streptococcus mutans: 350000 Da [Crow 1979]
pH optimum in Streptococcus mutans: 8-8.3 [Crow 1979]; 9 (assay at) [Marchal 2001]
pH range in Streptococcus mutans: 6.8-8.5 (at pH 6.8: 19% of maximal activity, at pH 8.5: 92% of maximal activity) [Crow 1979]; steady-state rate constant for mutant E268Q and E268A is pH-dependent [Marchal 2001]
Temperature optimum in Streptococcus mutans: 25 °C (assay at) [Marchal 2001]
Thermal stability in Streptococcus mutans: phosphate binds to the enzyme, resulting in the formation of a GAPN-phosphate binary complex characterized by a strongly decreased thermal stability, with a difference of at least 15°C between the maximum temperature of the thermal transition peaks, phosphate binds to the substrate C-3 subsite. Glycerol-3-phosphate has similar effects in thermal stability [Rahuel-Clermont 2005]; effect of NADP+ on the thermostability and the irreversible thermal denaturation of the nonphosphorylating glyceraldehyde-3-phosphate dehydrogenase from Streptococcus mutans. The enzyme-NADP+ binary complex shows a strongly decreased thermal stability, with a difference of about 20°C between the temperatures of the thermal transition peak maxima of the complex and the free protein. GAPN thermal inactivation is considerably decelerated in the presence of NADP+ showing that the apparent change in stability of the active centre can be the opposite to that of the whole protein molecule. NADP+ can also reactivate the inactive GAPN species, obtained by heating of the apoenzyme below the thermal denaturation transition temperature. The mechanism provides GAPN the sufficient flexibility for the earlier observed profound active site reorganizations required during the catalytic cycle. The elevated thermal stability of the apoenzyme may, in turn, be important for maintaining a constant level of active GAPN [Arutyunov 2013]
Storage in Streptococcus mutans: -20°C, 0.01 M potassium phosphate buffer, pH 6.4, 2 mM dithiothreitol, 50% v/v glycerol, 3 months [Crow 1979]
Oxidation stability in Streptococcus mutans: no inactivation by 1 mM H2O2 after 35 min, NADP+ has no effect [Arutyunov 2003]
Crystal structure in Streptococcus mutans: the structure of the thioacylenzyme intermediate is solved at a resolution of 2.55 A [DAmbrosio 2006]
Cloning in Streptococcus mutans: gene gapN, construction of the mutant Escherichia coli strain MG1655DELTAgapA::gapN using the fusion of the gapN gene with a chloramphenicol resistance cassette resulting in plasmid pTrcgapN [Centeno-Leija 2013]
Names used in Streptococcus mutans: nonphosphorylating glyceraldehyde-3-phosphate dehydrogenase [Marchal 2002, Arutyunov 2013]; GAPN [Rahuel-Clermont 2005, DAmbrosio 2006, Centeno-Leija 2013, Arutyunov 2013]; non-phosphorylating glyceraldehyde-3-phosphate dehydrogenase [Rahuel-Clermont 2005]; E268A-GAPN [DAmbrosio 2006]; glyceraldehyde 3-phosphate dehydrogenase [DAmbrosio 2006]; NADP+-dependent GAPDH [Centeno-Leija 2013]; NADP+-dependent glyceraldehyde 3-phosphate dehydrogenase [Centeno-Leija 2013]; NADP+-GAPDH [Centeno-Leija 2013]
Temperature Optimum [┬░C] in Streptococcus mutans: 25 assay at [Centeno-Leija 2013]
pH Optimum in Streptococcus mutans: 8.5 assay at [Centeno-Leija 2013]

Protein in Spinacia oleracea: studied in [Iglesias 1988, Pupillo 1979, Mann 1979, Sparla 2005]
Reaction and mechanism in Spinacia oleracea: D-glyceraldehyde 3-phosphate + NADP+ + H2O = 3-phospho-D-glycerate + NADPH + H+ (proposed mechanism) [Iglesias 1988]
Natural substrates and products in Spinacia oleracea: D-glyceraldehyde-3-phosphate + NADP+ => D-3-phosphoglycerate + NADPH (may be part of a system that is responsible for the export of photosynthetically generated NADPH from chloroplast to cytoplasm) [Iglesias 1988]; 3-phospho-D-glyceroyl phosphate + NADPH + H+ -> D-glyceraldehyde 3-phosphate + phosphate + NADP+ [Sparla 2005]
Substrates and products in Spinacia oleracea: D-glyceraldehyde-3-phosphate + NADP+ => D-3-phosphoglycerate + NADPH (absolutely specific for D-isomer) [Iglesias 1988]; D-glyceraldehyde-3-phosphate + NADP+ => D-3-phosphoglycerate + NADPH [Pupillo 1979]
Cofactors in Spinacia oleracea: NADP+ (absolutely specific for) [Iglesias 1988]; NADP+ [Pupillo 1979, Mann 1979]; NADPH [Sparla 2005]
Inhibitors (-) in Spinacia oleracea: D-3-phosphoglycerate (competitive) [Iglesias 1988]; Diamide [Iglesias 1988]; iodoacetamide [Iglesias 1988]; L-Glyceraldehyde 3-phosphate [Iglesias 1988]; not: pentalenolactone [Mann 1979]
KM in Spinacia oleracea: 0.017 mM for NADP+ [Iglesias 1988]; 0.031 mM for D-glyceraldehyde 3-phosphate [Iglesias 1988]; 0.012 mM for 3-phospho-D-glyceroyl phosphate (mutant B(E362Q)) [Sparla 2005]; 0.015 mM for 3-phospho-D-glyceroyl phosphate (GapA) [Sparla 2005]; 0.015 mM for 3-phospho-D-glyceroyl phosphate (GapB, analyzed under reducing conditions) [Sparla 2005]; 0.016 mM for 3-phospho-D-glyceroyl phosphate (mutant B(R77A)) [Sparla 2005]; 0.019 mM for 3-phospho-D-glyceroyl phosphate (A(plusCTE) mutant, analyzed under oxidizing conditions) [Sparla 2005]; 0.019 mM for NADPH (mutant B(minCTE)) [Sparla 2005]; 0.02 mM for 3-phospho-D-glyceroyl phosphate (AB-GAPDH, analyzed under reducing conditions) [Sparla 2005]; 0.02 mM for 3-phospho-D-glyceroyl phosphate (GapB, analyzed under oxidizing conditions) [Sparla 2005]; 0.021 mM for 3-phospho-D-glyceroyl phosphate (A(plusCTE) mutant, analyzed under reducing conditions) [Sparla 2005]; 0.022 mM for 3-phospho-D-glyceroyl phosphate (B(minCTE) mutant) [Sparla 2005]; 0.024 mM for 3-phospho-D-glyceroyl phosphate (AB-GAPDH, analyzed under oxidizing conditions) [Sparla 2005]; 0.024 mM for NADPH (mutant B(188)A, analyzed under oxidizing conditions) [Sparla 2005]; 0.024 mM for NADPH (mutant B(E362Q)) [Sparla 2005]; 0.027 mM for 3-phospho-D-glyceroyl phosphate (mutant B(188)A, analyzed under oxidizing conditions) [Sparla 2005]; 0.029 mM for NADPH (GapA) [Sparla 2005]; 0.03 mM for NADPH (GapB, analyzed under reducing conditions) [Sparla 2005]; 0.031 mM for 3-phospho-D-glyceroyl phosphate (mutant B(188)A, analyzed under reducing conditions) [Sparla 2005]; 0.038 mM for NADPH (GapB, analyzed under oxidizing conditions) [Sparla 2005]; 0.043 mM for NADPH (A(plusCTE) mutant, analyzed under oxidizing conditions) [Sparla 2005]; 0.046 mM for NADPH (mutant B(188)A, analyzed under reducing conditions) [Sparla 2005]; 0.05 mM for NADPH (AB-GAPDH, analyzed under oxidizing conditions) [Sparla 2005]; 0.05 mM for NADPH (AB-GAPDH, analyzed under reducing conditions) [Sparla 2005]; 0.065 mM for NADPH (A(plusCTE) mutant, analyzed under reducing conditions) [Sparla 2005]; 0.078 mM for NADPH (mutant B(R77A)) [Sparla 2005]
Specific activity in Spinacia oleracea: 15 µmol/min/mg [Iglesias 1988]
Localisation in Spinacia oleracea: cytoplasm [Mann 1979]; chloroplast [Sparla 2005]
Source tissue in Spinacia oleracea: leaf [Iglesias 1988, Pupillo 1979, Mann 1979, Sparla 2005]
Variants in Spinacia oleracea: A(plusCTE) (chimeric mutant for testing the regulatory function of CTE) [Sparla 2005]; B(E326Q) (site specific mutant of the GAPDH B-subunit) [Sparla 2005]; B(minCTE) (deletion mutant for testing the regulatory function of CTE) [Sparla 2005]; B(R77A) (site specific mutant of the GAPDH B-subunit) [Sparla 2005]; B(S188A) (site specific mutant of the GAPDH B-subunit) [Sparla 2005]
Molecular weight in Spinacia oleracea: 190000-200000 Da (gel filtration) [Iglesias 1988, Pupillo 1979]; 132000 Da (GapA, estimated by gel filtration) [Sparla 2005]; 151000 Da (B(minCTE) mutant, estimated by gel filtration) [Sparla 2005]; 189000 Da (tetrameric conformation of GAPDH-A2B2 stabilized by NADPH, estimated by gel filtration) [Sparla 2005]; 232000 Da (GapB mutant B(E326Q) in the presence of NADPH, estimated by gel filtration) [Sparla 2005]; 243000 Da (wild-type GapB, tetramer in the presence of NADPH, estimated by gel filtration) [Sparla 2005]; 247000 Da (GapB mutant B(S188A) in the presence of NADPH, estimated by gel filtration) [Sparla 2005]; 270000 Da (A(plusCTE) mutant, tetramer in the presence of NADPH, estimated by gel filtration) [Sparla 2005]; 278000 Da (GapB mutant B(R77A) in the presence of NADPH, estimated by gel filtration) [Sparla 2005]; 491000 Da (wild-type GapB in the presence of NADH, compatible with octameric structure, estimated by gel filtration) [Sparla 2005]; 520000 Da (GapB mutant B(E326Q) in the presence of NADH, compatible with octameric structure, estimated by gel filtration) [Sparla 2005]; 520000 Da (GapB mutant B(R77A) in the presence of NADH, compatible with octameric structure, estimated by gel filtration) [Sparla 2005]; 553000 Da (GapB mutant B(S188A) in the presence of NADH, compatible with octameric structure, estimated by gel filtration) [Sparla 2005]; 760000 Da (oligomer of GAPDH in the presence of NADH, suggesting A8B8 stoichiometry, estimated by gel filtration) [Sparla 2005]
pH optimum in Spinacia oleracea: 7.9 (activity assay) [Sparla 2005]
Temperature optimum in Spinacia oleracea: 25 °C (activity assay) [Sparla 2005]
Storage in Spinacia oleracea: 0-4°C, 50 mM Tris-HCl buffer, pH 7.5, 1 mM EDTA, 10 mM mercaptoethanol, at least 6 months, or precipitated in 60% ammonium sulfate [Iglesias 1988]
Cloning in Spinacia oleracea: into the pET29 vector for expression in Escherichia coli BL21DE3 cells [Sparla 2005]
Purification in Spinacia oleracea: using a Q-Sepharose HP and a MonoQ anion-exchange column [Sparla 2005]
Names used in Spinacia oleracea: GAPDH [Sparla 2005]; glyceraldehyde-3-phosphate dehydrogenase [Sparla 2005]

References:
[Iglesias 1988] Iglesias, A.A.; Losada, M. Purification and kinetic and structural properties of spinach leaf NADP-dependent nonphosphorylating glyceraldehyde-3-phosphate dehydrogenase (1988), Arch. Biochem. Biophys., 260, 830-840.
[Pupillo 1979] Pupillo, P.; Faggiani, R. Subunit structure of three glyceraldehyde 3-phosphate dehydrogenases of some flowering plants (1979), Arch. Biochem. Biophys., 194, 581-592.
[Crow 1979] Crow, V.L.; Wittenberger, C.L. Separation and properties of NAD+- and NADP+-dependent glyceraldehyde-3-phosphate dehydrogenases from Streptococcus mutans (1979), J. Biol. Chem., 254, 1134-1142.
[Mann 1979] Mann, K.H.; Mecke, D. Inhibition of spinach glyceraldehyde-3-phosphate dehydrogenase by pentalenolactone (1979), Nature, 282, 535-536.
[Marchal 2001] Marchal, S.; Branlant, G. Engineered nonphosphorylating gylceraldehyde 3-phosphate dehydrogenase at position 268 binds hydroxylamine and hydrazine as acyl acceptors (2001), Eur. J. Biochem., 268, 5764-5770.
[Arutyunov 2003] Arutyunov, D.Y.; Muronetz, V.I. The activation of glycolysis performed by the non-phosphorylating glyceraldehyde-3-phosphate dehydrogenase in the model system (2003), Biochem. Biophys. Res. Commun., 300, 149-154.
[Marchal 2002] Marchal, S.; Branlant, G. Characterization of the amino acids involved in substrate specificity of nonphosphorylating glyceraldehyde-3-phosphate dehydrogenase from Streptococcus mutans (2002), J. Biol. Chem., 277, 39235-39242.
[Rahuel-Clermont 2005] Rahuel-Clermont, S.; Arutyunov, D.; Marchal, S.; Orlov, V.; Muronetz, V.; Branlant, G. Thermal destabilization of non-phosphorylating glyceraldehyde-3-phosphate dehydrogenase from Streptococcus mutans upon phosphate binding in the active site (2005), J. Biol. Chem., 280, 18590-18597.
[DAmbrosio 2006] DAmbrosio, K.; Pailot, A.; Talfournier, F.; Didierjean, C.; Benedetti, E.; Aubry, A.; Branlant, G.; Corbier, C. The first crystal structure of a thioacylenzyme intermediate in the ALDH family: new coenzyme conformation and relevance to catalysis (2006), Biochemistry, 45, 2978-2986.
[Sparla 2005] Sparla, F.; Zaffagnini, M.; Wedel, N.; Scheibe, R.; Pupillo, P.; Trost, P. Regulation of photosynthetic GAPDH dissected by mutants (2005), Plant Physiol., 138, 2210-2219.
[Ito 2014] Ito, F.; Miyake, M.; Fushinobu, S.; Nakamura, S.; Shimizu, K.; Wakagi, T. Engineering the allosteric properties of archaeal non-phosphorylating glyceraldehyde-3-phosphate dehydrogenases (2014), Biochim. Biophys. Acta, 1844, 759-766.
[Ito 2012] Ito, F.; Chishiki, H.; Fushinobu, S.; Wakagi, T. Comparative analysis of two glyceraldehyde-3-phosphate dehydrogenases from a thermoacidophilic archaeon, Sulfolobus tokodaii (2012), FEBS Lett., 586, 3097-3103.
[Centeno-Leija 2013] Centeno-Leija, S.; Utrilla, J.; Flores, N.; Rodriguez, A.; Gosset, G.; Martinez, A. Metabolic and transcriptional response of Escherichia coli with a NADP+-dependent glyceraldehyde 3-phosphate dehydrogenase from Streptococcus mutans (2013), Antonie van Leeuwenhoek, 104, 913-924 .
[Arutyunov 2013] Arutyunov, D.; Schmalhausen, E.; Orlov, V.; Rahuel-Clermont, S.; Nagradova, N.; Branlant, G.; Muronetz, V. An unusual effect of NADP+ on the thermostability of the nonphosphorylating glyceraldehyde-3-phosphate dehydrogenase from Streptococcus mutans (2013), Biochem. Cell Biol., 91, 295-302 .